MNXR159470: Lipoteichoic acid formation

Reaction: Lipoteichoic acid + Alanylated type 1 lipoteichoic acid + 1,2-diacyl-3-O-[6-O-(2-O-N-acetyl-alpha-D-glucosamine-sn-glycerol phospho)n-(sn-glycerol phospho)-(beta-D-glucopyranosyl-(1->6)-O-beta-D-glucopyranosyl)]-sn-glycerol = Lipoteichoic acid
Not balanced or not checked.
Compounds:
- Lipoteichoic acid (MNXM1092213; biggM:LTA)
- Alanylated type 1 lipoteichoic acid (MNXM1092217; biggM:LTA_ala)
- 1,2-diacyl-3-O-[6-O-(2-O-N-acetyl-alpha-D-glucosamine-sn-glycerol phospho)n-(sn-glycerol phospho)-(beta-D-glucopyranosyl-(1->6)-O-beta-D-glucopyranosyl)]-sn-glycerol (MNXM1092219; biggM:LTAglcnac)
- Lipoteichoic acid (MNXM1092216; biggM:LTA_MRSA)

The same reaction in each source database:
- BiGG LTAF (Lipoteichoic acid formation): Lipoteichoic acid = Alanylated type 1 lipoteichoic acid; 1,2-diacyl-3-O-[6-O-(2-O-N-acetyl-alpha-D-glucosamine-sn-glycerol phospho)n-(2-O-D-alanyl-sn-glycerol phospho)m(sn-glycerol phospho)-(beta-D-glucopyranosyl-(1->6)-O-beta-D-glucopyranosyl)]-sn-glycerol; type I LTA + Lipoteichoic acid; 1,2-diacyl-3-O-[6-O-(sn-glycerol phospho)n-(sn-glycerol phospho)-(beta-D-glucopyranosyl-(1->6)-O-beta-D-glucopyranosyl)]-sn-glycerol + 1,2-diacyl-3-O-[6-O-(2-O-N-acetyl-alpha-D-glucosamine-sn-glycerol phospho)n-(sn-glycerol phospho)-(beta-D-glucopyranosyl-(1->6)-O-beta-D-glucopyranosyl)]-sn-glycerol
